Causal activity model. Organism: Mus musculus.

1. activity of Gm21064 [PMID 34503492]
   is causally upstream of or within gene expression [PMID 34503492]
2. activity of Gm21064 [PMID 34503492]
   occurs in: testis [PMID 34503492]
3. activity of Gm21064 [PMID 34503492]
   occurs in: Y chromosome [PMID 34503492]

Gene products: Gm21064

Model: Gm21064 mouse PMID:34503492